Transferred to 6.3.1.14
EC 6.3.2.22
Class: Ligases > Forming carbon-nitrogen bonds > Acid-D-amino-acid ligases (peptide synthases)

[Comment]
  Transferred entry: diphthine-ammonia ligase. Now EC 6.3.1.14, diphthine-ammonia ligase.

[History]
  EC 6.3.2.22 created 1990, deleted 2010
